# slc35
Organism: Homo sapiens
Source: Surfaceome, functional category of intercellular communication
Parent category: transporter

Members (2):
SLC35A5, SLC35F4